MYBPC2: pathway-derived functional interactions
Reactome functional interaction network. Organism: Homo sapiens.

MYBPC2 is acted on by [catalysis, same complex, shared input] MYH3, MYH6, MYH8, MYL1, MYL2, MYL3, MYL4.
MYBPC2 is functionally linked, without direction, to [same complex] ACTN2, ACTN3, DES, DMD, NEB, TCAP, TMOD1, TNNC1, TNNC2, TNNI1, TNNI2, TNNI3, TNNT1, TNNT2, TNNT3, TPM1, TPM2, TPM3, TPM4, TTN, VIM.